# N,N,N-Trimethylmethanaminium chloride
KEGG compound C11335
Also called: Tetramethylammonium chloride

Properties
  Formula: C4H12N. Cl
  Exact mass: 109.0658
  Mol weight: 109.5978

Cross-references
  CAS: 75-57-0
  PubChem: 13510
  ChEBI: 7070
  NIKKAJI: J44.416B
